Pathway: Mycotoxin biosynthesis
Organism: Aspergillus fumigatus (Neosartorya fumigata)

Class: Mycotoxin biosynthesis

Member: Nonribosomal peptide synthetase ftmA, gene ftmA, UniProt B9WZX0, EC 6.3.3.-
  L-proline + L-tryptophan + 2 ATP = brevianamide F + 2 AMP + 2 diphosphate + 2 H(+) [RHEA:35935] PMID:16755625, PMID:24121553
  Function: Nonribosomal peptide synthetase; part of the gene cluster that mediates the biosynthesis of fumitremorgins (FTs), indole alkaloids that carry not only intriguing chemical structures, but also interesting biological and pharmacological activities (PubMed:16755625, PubMed:23649274, PubMed:24121553). The biosynthesis of fumitremorgin-type alkaloids begins by condensation of the two amino acids L-tryptophan and L-proline to brevianamide F, catalyzed by the non-ribosomal peptide synthetase ftmPS/ftmA (PubMed:16755625, PubMed:17464044, PubMed:24121553). Brevianamide F is then prenylated by the prenyltransferase ftmPT1/ftmB in the presence of dimethylallyl diphosphate, resulting in the formation of tryprostatin B. The three cytochrome P450 monooxygenases, ftmP450-1/ftmC, ftmP450-2/ftmE and ftmP450-3/ftmG, are responsible for the conversion of tryprostatin B to 6-hydroxytryprostatin B, tryprostatin A to fumitremorgin C and fumitremorgin C to 12,13-dihydroxyfumitremorgin C, respectively. The methyltransferase ftmMT/ftmD then methylates 6-hydroxytryprostatin B to produce tryprostatin A. FtmPT2/ftmH catalyzes the prenylation of 12,13-dihydroxyfumitre-morgin C in the presence of dimethylallyl diphosphate, resulting in the formation of fumitremorgin B. Fumitremorgin B is further converted to verruculogen by ftmOx1/ftmF via the insertion of an endoperoxide bond between the two prenyl moieties. In some fungal species, verruculogen is further converted to fumitremorgin A, but the enzymes involved in this step have not been identified yet (Probable).
  Evidence for the pathway: experimental (PMID:16755625, PMID:23649274, PMID:24121553)
Member: Tryprostatin B synthase ftmB, gene ftmB, UniProt B9WZX3, EC 2.5.1.106
  brevianamide F + dimethylallyl diphosphate = tryprostatin B + diphosphate [RHEA:35939] PMID:16000710, PMID:24121553
  Function: Brevianamide F prenyltransferase; part of the gene cluster that mediates the biosynthesis of fumitremorgins (FTs), indole alkaloids that carry not only intriguing chemical structures, but also interesting biological and pharmacological activities (PubMed:16000710, PubMed:23649274, PubMed:24121553). Within the pathway, ftmPT1/ftmB prenylates brevianamide F in the presence of dimethylallyl diphosphate, resulting in the formation of tryprostatin B. FtmPT1/ftmB also shows tryptophan aminopeptidase activity with preference for linear peptides containing a tryptophanyl moiety at the N-terminus (PubMed:16000710, PubMed:23090579, PubMed:24121553). The biosynthesis of fumitremorgin-type alkaloids begins by condensation of the two amino acids L-tryptophan and L-proline to brevianamide F, catalyzed by the non-ribosomal peptide synthetase ftmPS/ftmA. Brevianamide F is then prenylated by the prenyltransferase ftmPT1/ftmB in the presence of dimethylallyl diphosphate, resulting in the formation of tryprostatin B. The three cytochrome P450 monooxygenases, ftmP450-1/ftmC, ftmP450-2/ftmE and ftmP450-3/ftmG, are responsible for the conversion of tryprostatin B to 6-hydroxytryprostatin B, tryprostatin A to fumitremorgin C and fumitremorgin C to 12,13-dihydroxyfumitremorgin C, respectively. The methyltransferase ftmMT/ftmD then methylates 6-hydroxytryprostatin B to produce tryprostatin A. FtmPT2/ftmH catalyzes the prenylation of 12,13-dihydroxyfumitre-morgin C in the presence of dimethylallyl diphosphate, resulting in the formation of fumitremorgin B. Fumitremorgin B is further converted to verruculogen by ftmOx1/ftmF via the insertion of an endoperoxide bond between the two prenyl moieties. In some fungal species, verruculogen is further converted to fumitremorgin A, but the enzymes involved in this step have not been identified yet (Probable).
  Evidence for the pathway: experimental (PMID:16000710, PMID:23649274, PMID:24121553)
Member: Tryprostatin B 6-hydroxylase ftmC, gene ftmC, UniProt B9WZX1, EC 1.14.14.118
  tryprostatin B + reduced [NADPH--hemoprotein reductase] + O2 = 6-hydroxytryprostatin B + oxidized [NADPH--hemoprotein reductase] + H2O + H(+) [RHEA:35955] PMID:19226505
  Cofactors: heme
  Location: Membrane; Multi-pass membrane protein
  Function: Cytochrome P450 monooxygenase; part of the gene cluster that mediates the biosynthesis of fumitremorgins (FTs), indole alkaloids that carry not only intriguing chemical structures, but also interesting biological and pharmacological activities (PubMed:19226505, PubMed:23649274, PubMed:24121553). Within the pathway, ftmP450-1/ftmC catalyzes the conversion of tryprostatin B to 6-hydroxytryprostatin B (PubMed:19226505, PubMed:24121553). The biosynthesis of fumitremorgin-type alkaloids begins by condensation of the two amino acids L-tryptophan and L-proline to brevianamide F, catalyzed by the non-ribosomal peptide synthetase ftmPS/ftmA. Brevianamide F is then prenylated by the prenyltransferase ftmPT1/ftmB in the presence of dimethylallyl diphosphate, resulting in the formation of tryprostatin B. The three cytochrome P450 monooxygenases, ftmP450-1/ftmC, ftmP450-2/ftmE and ftmP450-3/ftmG, are responsible for the conversion of tryprostatin B to 6-hydroxytryprostatin B, tryprostatin A to fumitremorgin C and fumitremorgin C to 12,13-dihydroxyfumitremorgin C, respectively. The methyltransferase ftmMT/ftmD then methylates 6-hydroxytryprostatin B to produce tryprostatin A. FtmPT2/ftmH catalyzes the prenylation of 12,13-dihydroxyfumitre-morgin C in the presence of dimethylallyl diphosphate, resulting in the formation of fumitremorgin B. Fumitremorgin B is further converted to verruculogen by ftmOx1/ftmF via the insertion of an endoperoxide bond between the two prenyl moieties. In some fungal species, verruculogen is further converted to fumitremorgin A, but the enzymes involved in this step have not been identified yet (Probable).
  Evidence for the pathway: experimental (PMID:19226505, PMID:23649274, PMID:24121553)
Member: Fumitremorgin C synthase ftmE, gene ftmE, UniProt B9WZX4, EC 1.14.-.-, 1.14.19.71
  tryprostatin A + reduced [NADPH--hemoprotein reductase] + O2 = fumitremorgin C + oxidized [NADPH--hemoprotein reductase] + 2 H2O + H(+) [RHEA:35963] PMID:19226505, PMID:24121553
  Cofactors: heme
  Location: Membrane; Single-pass membrane protein
  Evidence for the pathway: experimental (PMID:19226505, PMID:23649274, PMID:24121553)
Member: Verruculogen synthase ftmF, gene ftmF, UniProt B9WZX5, EC 1.14.11.38
  fumitremorgin B + 2-oxoglutarate + AH2 + 2 O2 = verruculogen + succinate + A + CO2 + H2O [RHEA:35975] PMID:19763315
  Cofactors: Fe cation
  Evidence for the pathway: experimental (PMID:19763315, PMID:23649274)
Member: Fumitremorgin C monooxygenase ftmG, gene ftmG, UniProt B9WZX6, EC 1.14.-.-, 1.14.14.119
  fumitremorgin C + 2 reduced [NADPH--hemoprotein reductase] + 2 O2 = 12alpha,13alpha-dihydroxyfumitremorgin C + 2 oxidized [NADPH--hemoprotein reductase] + 2 H2O + 2 H(+) [RHEA:35967] PMID:19226505, PMID:24121553
  Cofactors: heme
  Location: Membrane; Single-pass membrane protein
  Evidence for the pathway: experimental (PMID:19226505, PMID:23649274, PMID:24121553)
Member: 12-alpha,13-alpha-dihydroxyfumitremorgin C prenyltransferase ftmH, gene ftmH, UniProt B9WZX7, EC 2.5.1.110
  12alpha,13alpha-dihydroxyfumitremorgin C + dimethylallyl diphosphate = fumitremorgin B + diphosphate [RHEA:35971] PMID:18683158
  Evidence for the pathway: experimental (PMID:18683158, PMID:23649274)
